# SLC11A2
Type: protein
Organism: Homo sapiens
Identifier: P49281
Protein name: Natural resistance-associated macrophage protein 2

Curated causal relations that act on it:
1. WWP2 (NEDD4-like E3 ubiquitin-protein ligase WWP2) down-regulates the quantity of SLC11A2 by ubiquitination.
  Evidence (PMID 18776082; Cricetulus griseus, CHO cell): Regulation of the divalent metal ion transporter DMT1 and iron homeostasis by a ubiquitin-dependent mechanism involving Ndfips and WWP2 This promotes DMT1 ubiquitination and degradation by WWP2.